MNXR180154: RXN-9269

Reaction: 2'-Hydroxyferulic acid = (E)-ferulate + H2O
Not balanced or not checked.

The same reaction in each source database:
- ModelSEED rxn32391 (RXN-9269; rxn1391_r): H2O + Ferulate = 2 H+ + 2'-Hydroxyferulic acid
- ModelSEED rxn32393 (RXN-9269; rxn1391_x): H2O + Ferulate = 2 H+ + 2'-Hydroxyferulic acid
- ModelSEED rxn32394 (RXN-9269; rxn1391_c): H2O + Ferulate = 2 H+ + 2'-Hydroxyferulic acid
